# Retinal Diseases
Organism: Homo sapiens
Source: DisGeNet, disease

Members (22):
ATXN1, CHAT, COL9A1, FZD4, HMOX1, ICAM1, IFNA2, MMP9, MTNR1A, NOS2, OCLN, PDGFB, PKD2, PTPRC, SDCCAG8, SIRT1, THY1, TNF, TTPA, VEGFA, VIM, VSX1